Ortholog: serine protease inhibitor Kazal-type 2
KEGG ortholog K23418
Symbol: SPINK2

Diseases
Spermatogenic failure (H01282)

Functional classification
KEGG Orthology (KO) > Brite Hierarchies > Protein families: metabolism > Peptidases and inhibitors
Peptidases and inhibitors > Peptidase inhibitors > Family I1: Kazal family

Genes in model organisms
Homo sapiens (human): SPINK2
Mus musculus (house mouse): Spink2
Rattus norvegicus (rat): Spink2
Danio rerio (zebrafish): spink2.2, spink2.7, spink2.11, spink2.10, spink2.8, spink2.4, spink2.9, spink2.5, spink2.3, 108192158, spink2.1

Cross-references
GO: 0004867

References
Moritz A et al. Molecular cloning and sequence analysis of the cDNA encoding the human acrosin-trypsin inhibitor (HUSI-II). FEBS Lett 278:127-30 (1991) PMID:1704312
